Candidate Homo sapiens genes, from OCR of the figure and alias matching: KEAP1, VWF, MTOR, BCL2
Candidate Mus musculus genes, from OCR of the figure and alias matching: Cycl, Keap1, Vwf, Mtor, Bcl2

Caption: Mechanisms of non-anthracycline-based chemotherapeutic cardiotoxicity. The mechanisms of cisplatin toxicity to the heart include oxidative stress, inflammation, endoplasmic reticulum stress, and activation of ERK1/2 and p38 MAPK pathways. Cyclophosphamide causes myocardial injury mainly by inducing oxidative stress, nitrative stress, and inhibiting the PI3K/AKT/mTOR pathway. MTX activates proinflammatory pathways, inhibits Bcl2 expression, and induces cardiomyocyte apoptosis. 5-FU activates mitophagy and blocks the TCA cycle, thereby causing mitochondrial dysfunction. CYCL, cyclophosphamide; PLA, platinum; vWF, von Willebrand factor; t-PA, tissue plasminogen activator; hs-CRP, high-sensitivity C-reactive protein, PAI-1, plasminogen activator inhibitor; NF-κB, nuclear factor kappa B; eNOS, endothelial nitric oxide synthase; Keap1, Kelch-like ECH-associated protein 1; Nrf2, nuclear factor erythroid 2-related factor 2. Created with BioRender.com.
Paper: Cardio-Oncology: Mechanisms, Drug Combinations, and Reverse Cardio-Oncology. Zehua Liang, et al. Int J Mol Sci. 2022 Sep;23(18):10617. PMC9501315, F2
Pathway figure: Cardio-Oncology: Mechanisms, Drug Combinations, and Reverse Cardio-Oncology
